MNXR189755: Alpha-N-acetylgalactosaminide alpha-2,6-sialyltransferase

Reaction: CMP (MNXM1103302) + a sialyl-Tn antigen (MNXM12938) = CMP-N-acetyl-beta-neuraminate (MNXM1103953) + N-Acetyl-alpha-D-galactosaminyl-polypeptide (MNXM7559)
Not balanced or not checked.
Compounds:
- CMP (MNXM1103302; chebi:60377), C9H12N3O8P, charge -2, SMILES NC1=NC(=O)N([C@@H]2O[C@H](COP(=O)([O-])[O-])[C@@H](O)[C@H]2O)C=C1
- a sialyl-Tn antigen (MNXM12938; metacycM:Sialyl-Tn-Antigen), C22H33N3O15*3, charge -1, SMILES [*]N[C@H](C([*])=O)C([*])O[C@H]1O[C@H](CO[C@]2(C(=O)[O-])C[C@H](O)[C@@H](NC(C)=O)[C@H]([C@H](O)[C@H](O)CO)O2)[C@H](O)[C@H](O)[C@H]1NC(C)=O
- CMP-N-acetyl-beta-neuraminate (MNXM1103953; chebi:57812), C20H29N4O16P, charge -2, SMILES CC(=O)N[C@H]1[C@H]([C@H](O)[C@H](O)CO)O[C@](OP(=O)([O-])OC[C@H]2O[C@@H](N3C=CC(N)=NC3=O)[C@H](O)[C@@H]2O)(C(=O)[O-])C[C@@H]1O
- N-Acetyl-alpha-D-galactosaminyl-polypeptide (MNXM7559; keggC:C04387), C8H14NO6*, charge 0, SMILES [*]O[C@H]1O[C@H](CO)[C@H](O)[C@H](O)[C@H]1NC(C)=O
EC numbers: 2.4.99.3 (Transferred entry: 2.4.3.3)

The same reaction in each source database:
- BiGG NS26Tg (Alpha-N-acetylgalactosaminide alpha-2,6-sialyltransferase): H+ + CMP C9H12N3O8P + STn antigen g = Tn antigen g + CMP-N-acetylneuraminate
- ModelSEED rxn39524: CMP-N-acetylneuraminate + Tn antigen = CMP + Sialyl-Tn antigen
